EC 3.5.1.60: N-(long-chain-acyl)ethanolamine deacylase (BRENDA) (part 3 of 3)
Reaction: N-(long-chain-acyl)ethanolamine + H2O = a long-chain carboxylate + ethanolamine

Protein in Mus musculus: studied in [Bandiera 2014, Sasso 2018]; Naaa (Q9D7V9) [Ribeiro 2015, Gorelik 2018]
Natural substrates and products in Mus musculus: N-acylethanolamine acid amidase is a cysteine amidase that hydrolyzes saturated or monounsaturated fatty acid ethanolamides, such as palmitoylethanolamide and oleoylethanolamide [Bandiera 2014]; oleoylethanolamide + H2O -> oleic acid + ethanolamine [Bandiera 2014]; palmitoylethanolamide + H2O -> palmitic acid + ethanolamine [Bandiera 2014]; oleoylethanolamide + H2O -> oleate + ethanolamine [Ribeiro 2015]; palmitoylethanolamide + H2O -> palmitate + ethanolamine [Ribeiro 2015]; N-palmitoylethanolamide + H2O -> palmitate + ethanolamine [Sasso 2018, Gorelik 2018]
Inhibitors (-) in Mus musculus: ([1,1'-biphenyl]-4-yl)methyl [(2S,3R)-2-methyl-4-oxooxetan-3-yl]carbamate (modulates nociceptive responses in mice by blocking enzyme-mediated fattyacid ethanolamide degradation and restoring fattyacid ethanolamide signaling at PPAR-alpha) [Bandiera 2014]; 3-([1,1'-biphenyl]-4-yl)-1-(pyrrolidin-1-yl)propan-1-one [Bandiera 2014]; no or poor inhibition by N-[(3R)-2-oxo-3-oxetanyl]-3-phenylpropanamide [Bandiera 2014]; N-[(3S)-2-oxo-3-oxetanyl]-3-phenylpropanamide (noncompetitive inhibition, the compound can be used as a tool to investigate the effect of enzyme inhibition on inflammatory cells. The (S)-stereochemistry at the alpha-carbon of the beta-lactone ring is important for potent enzyme NAAA inhibition) [Bandiera 2014]; 4-cyclohexylbutyl-N-[(R)-2-oxoazetidin-3-yl]carbamate [Ribeiro 2015]; 4-cyclohexylbutyl-N-[(S)-2-oxoazetidin-3-yl]carbamate (the compound is quickly eliminated in vivo. It blocks enzyme NAAA by covalently binding to the enzyme's catalytic cysteine and displays pronounced antiinflammatory properties in mouse models) [Ribeiro 2015]; 5-phenylpentyl-N-[(2S,3R)-2-methyl-4-oxo-oxetan-3-yl]carbamate [Ribeiro 2015]; inhibitor desing and synthesis of a class of beta-lactam derivatives that are potent, selective, and systemically active inhibitors of intracellular NAAA activity, reaction mechanisms via acylation or alkylation of the enzyme, overview [Ribeiro 2015]; N-[(3S)-2-oxoazetidin-3-yl]nonanamide [Ribeiro 2015]; N-[(3S)-2-oxooxetan-3-yl]-3-phenylpropanamide [Ribeiro 2015]; 5-phenylpentyl-N-[(2S,3R)-2-methyl-4-oxo-oxetan-3-yl]carbamate (ARN077, a beta-lactone-based NAAA inhibitor that is rapidly deactivated in blood and other tissues. Analysis of properties of the NAAA inhibitor in a mouse model of allergic contact dermatitis. ARN077 suppresses DNFB-induced inflammation when administered either before or after the DNFB challenge. The effects of subchronic ARN077 are dose-dependent and comparable in size to those produced by the steroids clobetasol and dexamethasone. Unlike the latter, ARN077 does not cause skin atrophy) [Sasso 2018]; 4-cyclohexylbutyl-N-[(S)-2-oxoazetidin-3-yl]carbamate (ARN726) [Gorelik 2018]; NAAA inhibitors block the substrate-binding site [Gorelik 2018]
Function in Mus musculus: evolution (the enzyme is a cysteine hydrolase belonging to the N-terminalnucleophile (Ntn) family of enzymes) [Bandiera 2014]; physiological function (the enzyme intracellularly breaks down the analgesic and anti-inflammatory mediator palmitoylethanolamide) [Bandiera 2014]; malfunction (N-acylethanolamine acid amidase inhibitor ARN077 suppresses inflammation and pruritus in a mouse model of allergic dermatitis) [Sasso 2018]; physiological function (N-acylethanolamine acid amidase (NAAA), a cysteine hydrolase that catalyzes the degradation of palmitoylethanolamide. Palmitoylethanolamide is an agonist of PPAR-alpha and an important regulator of pain and innate immunity) [Sasso 2018]; malfunction (pharmacological inhibitors of NAAA activity exert profound analgesic and antiinflammatory effects) [Gorelik 2018]; the enzyme must disrupt the membrane to reach its embedded substrate, and helices alpha3 and alpha6 are likely candidates for this function. Detergent-induced rearrangement generates the NAAA substrate-binding site [Gorelik 2018]
Localisation in Mus musculus: lysosome [Ribeiro 2015, Sasso 2018, Gorelik 2018]; membrane (proposed membrane interactions via hydrophobic helices alpha3 and alpha6) [Gorelik 2018]
Source tissue in Mus musculus: macrophage [Bandiera 2014, Sasso 2018]; RAW-264.7 cell [Bandiera 2014]; lung [Ribeiro 2015]; B-lymphocyte [Sasso 2018]; skin [Sasso 2018]; N-acylethanolamine acid amidase is expressed at high levels in immune cells [Gorelik 2018]
Post-translational modification in Mus musculus: glycoprotein [Gorelik 2018]; proteolytic modification (self-proteolysis exposes the NAAA active site) [Gorelik 2018]
Variants in Mus musculus: A47V (site-directed mutagenesis) [Gorelik 2018]; H142R (site-directed mutagenesis) [Gorelik 2018]; N163D (site-directed mutagenesis) [Gorelik 2018]
Subunits in Mus musculus: heterotetramer (enzyme NAAA adopts an alphabetabetaalpha-fold with a helical alpha-subunit) [Gorelik 2018]
pH optimum in Mus musculus: 8 (assay at) [Ribeiro 2015]; 4.5 (assay at) [Gorelik 2018]
Temperature optimum in Mus musculus: 37 °C (assay at) [Ribeiro 2015, Gorelik 2018]
Cloning in Mus musculus: recombinant expression of wild-type and mutant enzymes NAAA in Spodoptera frugiperda Sf9 insect cells via baculovirus transfection method, the enzyme is secreted. The endogenous signal peptide is replaced by the melittin signal peptide MKFLVNVALVFMVVYISYIYA followed by a His6-tag DRHHHHHHKL. Constructs encompass residues 34-362 of NAAA of mouse enzyme [Gorelik 2018]
Purification in Mus musculus: recombinant His6-tagged wild-type and mutant enzymes from Spodoptera frugiperda Sf9 insect cells by nickel affinity chromatography, gel filtration, and anion exchange chromatography [Gorelik 2018]
Application in Mus musculus: drug development (NAAA is a promising target for the development of effective and safe treatments for atopic dermatitis and other inflammatory disorders of the skin) [Sasso 2018]
Names used in Mus musculus: N-acylethanolamine acid amidase [Bandiera 2014, Ribeiro 2015, Sasso 2018, Gorelik 2018]; NAAA [Bandiera 2014, Ribeiro 2015, Sasso 2018, Gorelik 2018]

Protein in Cavia porcellus: NAAA (H0VCJ6) [Gorelik 2018]
Natural substrates and products in Cavia porcellus: N-palmitoylethanolamide + H2O -> palmitate + ethanolamine [Gorelik 2018]
Inhibitors (-) in Cavia porcellus: 4-cyclohexylbutyl-N-[(S)-2-oxoazetidin-3-yl]carbamate (ARN726, enzyme-binding structure analysis. Nucleophilic attack on the carbonyl carbon of the strained beta-lactam moiety by the Cys126 side chain) [Gorelik 2018]; NAAA inhibitors block the substrate-binding site [Gorelik 2018]
Function in Cavia porcellus: the enzyme must disrupt the membrane to reach its embedded substrate, and helices alpha3 and alpha6 are likely candidates for this function [Gorelik 2018]
Localisation in Cavia porcellus: lysosome [Gorelik 2018]; membrane (proposed membrane interactions via hydrophobic helices alpha3 and alpha6) [Gorelik 2018]
Source tissue in Cavia porcellus: N-acylethanolamine acid amidase is expressed at high levels in immune cells [Gorelik 2018]
Post-translational modification in Cavia porcellus: glycoprotein [Gorelik 2018]; proteolytic modification (self-proteolysis exposes the NAAA active site) [Gorelik 2018]
Variants in Cavia porcellus: A75R (site-directed mutagenesis) [Gorelik 2018]; K95E (site-directed mutagenesis) [Gorelik 2018]
Subunits in Cavia porcellus: heterotetramer (enzyme NAAA adopts an alphabetabetaalpha-fold with a helical alpha-subunit) [Gorelik 2018]
pH optimum in Cavia porcellus: 4.5 (assay at) [Gorelik 2018]
Temperature optimum in Cavia porcellus: 37 °C (assay at) [Gorelik 2018]
Crystal structure in Cavia porcellus: purified recombinant enzyme in complex with inhibitor ARN726, and in presence of Triton X-100, X-ray diffraction structure determination and analysis at 3.0. A resolution [Gorelik 2018]
Cloning in Cavia porcellus: recombinant expression of wild-type and mutant enzymes NAAA in Spodoptera frugiperda Sf9 insect cells via baculovirus transfection method, the enzyme is secreted. The endogenous signal peptide is replaced by the melittin signal peptide MKFLVNVALVFMVVYISYIYA followed by a His6-tag DRHHHHHHKL. Constructs encompass residues 29-355 of NAAA of mouse enzyme [Gorelik 2018]
Purification in Cavia porcellus: recombinant His-tagged wild-type and mutant enzymes from Spodoptera frugiperda Sf9 insect cells by nickel affinity chromatography, gel filtration, and anion exchange chromatography [Gorelik 2018]
Names used in Cavia porcellus: NAAA [Gorelik 2018]; Nacylethanolamine acid amidase [Gorelik 2018]

Protein in Oryctolagus cuniculus: NAAA (G1T7U7) [Gorelik 2018]
Natural substrates and products in Oryctolagus cuniculus: N-palmitoylethanolamide + H2O -> palmitate + ethanolamine [Gorelik 2018]
Inhibitors (-) in Oryctolagus cuniculus: 4-cyclohexylbutyl-N-[(S)-2-oxoazetidin-3-yl]carbamate (ARN726, enzyme-binding structure analysis. Nucleophilic attack on the carbonyl carbon of the strained beta-lactam moiety by the Cys126 side chain) [Gorelik 2018]; NAAA inhibitors block the substrate-binding site [Gorelik 2018]
Function in Oryctolagus cuniculus: structure analysis of the enzme in complex with myristate, substrate binding structure, overview. The enzyme must disrupt the membrane to reach its embedded substrate, and helices alpha3 and alpha6 are likely candidates for this function [Gorelik 2018]
Localisation in Oryctolagus cuniculus: lysosome [Gorelik 2018]; membrane (proposed membrane interactions via hydrophobic helices alpha3 and alpha6) [Gorelik 2018]
Source tissue in Oryctolagus cuniculus: N-acylethanolamine acid amidase is expressed at high levels in immune cells [Gorelik 2018]
Post-translational modification in Oryctolagus cuniculus: glycoprotein [Gorelik 2018]; proteolytic modification (self-proteolysis exposes the NAAA active site) [Gorelik 2018]
Subunits in Oryctolagus cuniculus: heterotetramer (enzyme NAAA adopts an alphabetabetaalpha-fold with a helical alpha-subunit) [Gorelik 2018]
pH optimum in Oryctolagus cuniculus: 4.5 (assay at) [Gorelik 2018]
Temperature optimum in Oryctolagus cuniculus: 37 °C (assay at) [Gorelik 2018]
Crystal structure in Oryctolagus cuniculus: purified recombinant enzyme C116A mutant in complex with inhibitors ARN726, ARN19702, and with substrate myristate, and in presence of Triton X-100, X-ray diffraction structure determination and analysis at 2.7 A resolution [Gorelik 2018]
Cloning in Oryctolagus cuniculus: recombinant expression of enzyme NAAA in Spodoptera frugiperda Sf9 insect cells via baculovirus transfection method, the enzyme is secreted. The endogenous signal peptide is replaced by the melittin signal peptide MKFLVNVALVFMVVYISYIYA followed by a His6-tag DRHHHHHHKL. Construct encompasses residues 31-359 of NAAA of mouse enzyme [Gorelik 2018]
Purification in Oryctolagus cuniculus: recombinant His-tagged enzyme from Spodoptera frugiperda Sf9 insect cells by nickel affinity chromatography, gel filtration, and anion exchange chromatography [Gorelik 2018]
Names used in Oryctolagus cuniculus: N-acylethanolamine acid amidase [Gorelik 2018]; NAAA [Gorelik 2018]

Protein in Mus sp.: mouse [Hansen 1998]
Substrates and products in Mus sp.: oleamide + H2O -> oleic acid + NH3 [Hansen 1998]
KM in Mus sp.: 0.009 mM for oleamide [Hansen 1998]
Source tissue in Mus sp.: liver [Hansen 1998]
Cloning in Mus sp.: expressed in COS-7 cells [Hansen 1998]

Protein in Rattus norvegicus Sprague-Dawley: Naaa (Q5KTC7) [Romeo 2015]; Asah1 (Q6P7S1) [Sagheddu 2019]
Natural substrates and products in Rattus norvegicus Sprague-Dawley: N-oleoylethanolamide + H2O -> oleate + ethanolamine [Sagheddu 2019]; N-palmitoylethanolamide + H2O -> palmitate + ethanolamine [Sagheddu 2019]

Protein in Rattus norvegicus Wistar/ST: Naaa (Q5KTC7) [Yamano 2012]
Natural substrates and products in Rattus norvegicus Wistar/ST: N-arachidonoylethanolamine + H2O -> arachidic acid + ethanolamine [Yamano 2012]; palmitoylethanolamide + H2O -> palmitic acid + ethanolamine [Yamano 2012]

Protein in Mus musculus C57BL/6J: Naaa (Q9D7V9) [Ribeiro 2015]
Natural substrates and products in Mus musculus C57BL/6J: oleoylethanolamide + H2O -> oleate + ethanolamine [Ribeiro 2015]; palmitoylethanolamide + H2O -> palmitate + ethanolamine [Ribeiro 2015]

Protein in Mus musculus CD-1: studied in [Sasso 2018]
Natural substrates and products in Mus musculus CD-1: N-palmitoylethanolamide + H2O -> palmitate + ethanolamine [Sasso 2018]

References:
[Hansen 1998] Hansen, H.; Lauritzen, L.; Moesgaard, B.; Strand, A.M.; Hansen, H. Formation of N-acyl-phoshatidylethanolamines and N-acylethanolamines: proposed role in neurotoxicity (1998), Biochem. Pharmacol., 55, 719-725.
[Yamano 2012] Yamano, Y.; Tsuboi, K.; Hozaki, Y.; Takahashi, K.; Jin, X.H.; Ueda, N.; Wada, A. Lipophilic amines as potent inhibitors of N-acylethanolamine-hydrolyzing acid amidase (2012), Bioorg. Med. Chem., 20, 3658-3665.
[Bandiera 2014] Bandiera, T.; Ponzano, S.; Piomelli, D. Advances in the discovery of N-acylethanolamine acid amidase inhibitors (2014), Pharmacol. Res., 86, 11-17.
[Ribeiro 2015] Ribeiro, A.; Pontis, S.; Mengatto, L.; Armirotti, A.; Chiurchiu, V.; Capurro, V.; Fiasella, A.; Nuzzi, A.; Romeo, E.; Moreno-Sanz, G.; Maccarrone, M.; Reggiani, A.; Tarzia, G.; Mor, M.; Bertozzi, F.; Bandiera, T.; Piomelli, D. A potent systemically active N-acylethanolamine acid amidase inhibitor that suppresses inflammation and human macrophage activation (2015), ACS Chem. Biol., 10, 1838-1846 .
[Romeo 2015] Romeo, E.; Ponzano, S.; Armirotti, A.; Summa, M.; Bertozzi, F.; Garau, G.; Bandiera, T.; Piomelli, D. Activity-based probe for N-acylethanolamine acid amidase (2015), ACS Chem. Biol., 10, 2057-2064 .
[Sasso 2018] Sasso, O.; Summa, M.; Armirotti, A.; Pontis, S.; De Mei, C.; Piomelli, D. The N-Acylethanolamine acid amidase inhibitor ARN077 suppresses inflammation and pruritus in a mouse model of allergic dermatitis (2018), J. Invest. Dermatol., 138, 562-569 .
[Sagheddu 2019] Sagheddu, C.; Scherma, M.; Congiu, M.; Fadda, P.; Carta, G.; Banni, S.; Wood, J.T.; Makriyannis, A.; Malamas, M.S.; Pistis, M. Inhibition of N-acylethanolamine acid amidase reduces nicotine-induced dopamine activation and reward (2019), Neuropharmacology, 144, 327-336 .
[Gorelik 2018] Gorelik, A.; Gebai, A.; Illes, K.; Piomelli, D.; Nagar, B. Molecular mechanism of activation of the immunoregulatory amidase NAAA (2018), Proc. Natl. Acad. Sci. USA, 115, E10032-E10040 .